MNXR200692: reaction in the MetaNetX namespace

Reaction: alpha-D-GlcA-(1->6)-alpha-D-Glc-(1->2)-alpha-L-Rha-(1->3)-alpha-L-Rha-(1->3)-beta-L-Rha-(1->4)-alpha-D-Glc-PP-Und [side 1] = alpha-D-GlcA-(1->6)-alpha-D-Glc-(1->2)-alpha-L-Rha-(1->3)-alpha-L-Rha-(1->3)-beta-L-Rha-(1->4)-alpha-D-Glc-PP-Und [side 2]
Mass and charge balanced. Transport between compartments.

The same reaction in each source database:
- MetaCyc TRANS-RXN-1553: alpha-D-GlcA-(1->6)-alpha-D-Glc-(1->2)-alpha-L-Rha-(1->3)-alpha-L-Rha-(1->3)-beta-L-Rha-(1->4)-alpha-D-Glc-PP-Und [inside] => alpha-D-GlcA-(1->6)-alpha-D-Glc-(1->2)-alpha-L-Rha-(1->3)-alpha-L-Rha-(1->3)-beta-L-Rha-(1->4)-alpha-D-Glc-PP-Und [outside]
